Ppp2r1a: innate immunity interactions
Curated in InnateDB. Organism: Mus musculus.

Complex of 3 interactors (physical interaction). anti bait coimmunoprecipitation, fibroblast, PMID 12932319
Complex of 4 interactors (physical interaction). anti bait coimmunoprecipitation, fibroblast, PMID 12932319
Eed interacts with Ppp2r1a (physical association). coimmunoprecipitation, stem cell, embryo, PMID 24457600; affinity chromatography technology, PMID 24457600